Organism: Homo sapiens

Regulation collected from pathway and interaction resources:
- SRC (Proto-oncogene tyrosine-protein kinase Src) activates [this gene product] [PhosphoSite, SIGNOR, iPTMnet; PMID 11882681]
- AR (Androgen receptor) regulates transcription of [this gene product] [HTRIdb; PMID 20610535]
- Phosphorylation at Tyr435 by SRC [PhosphoSite, SIGNOR; PMID 11882681]
- Binding partners, no direction known: GPHN [BioGRID, HINT, HPRD; PMID 7546736, 33961781]

Intercellular roles and location: cell surface, extracellular, intracellular, ion channel, plasma membrane, receptor, transmembrane, transporter

Target: GLRB
Identifier: P48167
Protein name: Glycine receptor subunit beta